Relations of Homo sapiens ARMH4 in Comparative Toxicogenomics Database, through Pathway Commons
Gene-to-gene relations here were derived automatically, often by joining two papers through a shared chemical. They need not mean that one gene acts on the other.

ARMH4 has its expression controlled by NOG [PMID 27188386]; TGFB1 [PMID 30165855].
ARMH4 is affected by 17beta-estradiol [PMID 30165855]; 2,2',4,4'-Tetrabromodiphenyl ether [PMID 19095052]; S-(1,2-dichlorovinyl)-L-cysteine [PMID 35811015]; aristolochic acid A [PMID 33212167]; benzo[a]pyrene [PMID 27901495]; birabresib [PMID 35486664]; bisphenol A [PMID 31601247]; bisphenol F [PMID 31601247]; butanal [PMID 26079696]; dorsomorphin [PMID 27188386]; doxorubicin [PMID 29803840]; entinostat [PMID 27188386]; fulvestrant [PMID 31601247]; lipopolysaccharide [PMID 35811015]; methylmercury chloride [PMID 28001369]; p-chloromercuribenzoic acid [PMID 26272509, 27188386]; panobinostat [PMID 26272509, 27188386]; phenylmercury acetate [PMID 26272509, 27188386]; propanal [PMID 26079696]; sodium arsenite [PMID 29301061]; sunitinib [PMID 31533062]; temozolomide [PMID 31758290]; trichostatin A [PMID 24935251, 26272509, 27188386]; urethane [PMID 28818685]; valproic acid [PMID 24935251, 29154799].
ARMH4 is affected by vorinostat [PMID 27188386].